Candidate Homo sapiens genes, from OCR of the figure and alias matching: TYRP1, TGFB1, TGFB2, TGFB3, IL10, AHR, CD4

Caption: Simplified illustration of the kynurenine pathway and related immuno- and neuro-modulatory properties. While TRP and KYN can cross the blood-brain barrier and can be further degraded to neuroactive metabolites, QA and KA are not able to cross the blood-brain barrier. Concerning interactions of the KYN pathway with the immune system, KYN was described to suppress the proliferation of effector cells. Additionally, KYN and KA are ligands of the AhR, which enhances the differentiation of naive CD4+ T-cells to regulatory T-cells, thereby mediating immunosuppression. TRP tryptophan; KYN kynurenine, QA quinolinic acid; KA kynurenic acid; NAD+ nicotinamide adenine dinucleotide+; NMDAN-methyl-d-aspartate; AhR aryl hydrocarbon receptor
Paper: Acute hypertrophic but not maximal strength loading transiently enhances the kynurenine pathway towards kynurenic acid. Niklas Joisten, et al. Eur J Appl Physiol. 2020;120(6):1429-1436. PMC7237519, Fig. 1
Pathway figure: Simplified illustration of the kynurenine pathway and related immuno- and neuro-modulatory properties
